Allethrins (part 1 of 4)
Rattus norvegicus, Comparative Toxicogenomics Database, MeSH D000487

Allethrins results in decreased expression of mRNA:
- Brdt, Ddx25, Hsf2, Kdm3a, Kit, Kitlg, Ovol1, Star, Ybx2 (PMID 28181402)
- Defb22, Spag11a, Tgfb1, Tp53 (PMID 23595975)
- Akt1, Mtor, Pik3cg (PMID 35742842)

Allethrins results in decreased expression of protein:
- Akt1, Akt2, Mtor, Pik3r1 (PMID 35742842)
- Bcl2, Casp3 (PMID 25072698)

Allethrins results in increased expression of protein:
- Casp3, Map1lc3a (PMID 35742842)

Allethrins results in decreased activity of protein:
- Cat, Sod1 (PMID 35742842)

Allethrins results in increased expression of mRNA:
- Map1lc3a (PMID 35742842)
- Tp53 (PMID 25072698)

Allethrins results in increased expression of protein modified form:
- Mapk1, Mapk3 (PMID 23595975)

Allethrins affects the activity of protein:
- Cat (PMID 23595975)

Allethrins affects the expression of protein:
- Tp53 (PMID 22356257)

Interactions in context:
- [cypermethrin co-treated with decamethrin co-treated with fenvalerate co-treated with cyhalothrin co-treated with Allethrins] results in decreased expression of A2M protein (PMID 34896426)
- [cypermethrin co-treated with decamethrin co-treated with fenvalerate co-treated with cyhalothrin co-treated with Allethrins] results in decreased expression of ABCB6 protein (PMID 34896426)
- [cypermethrin co-treated with decamethrin co-treated with fenvalerate co-treated with cyhalothrin co-treated with Allethrins] results in decreased expression of ABCG5 protein (PMID 34896426)
- [cypermethrin co-treated with decamethrin co-treated with fenvalerate co-treated with cyhalothrin co-treated with Allethrins] results in decreased expression of ACKR3 protein (PMID 34896426)
- [cypermethrin co-treated with decamethrin co-treated with fenvalerate co-treated with cyhalothrin co-treated with Allethrins] results in decreased expression of ACSBG2 protein (PMID 34896426)
- [cypermethrin co-treated with decamethrin co-treated with fenvalerate co-treated with cyhalothrin co-treated with Allethrins] results in decreased expression of ACTN1 protein (PMID 34896426)
- [cypermethrin co-treated with decamethrin co-treated with fenvalerate co-treated with cyhalothrin co-treated with Allethrins] results in increased expression of ADAMTS7 protein (PMID 34896426)
- [cypermethrin co-treated with decamethrin co-treated with fenvalerate co-treated with cyhalothrin co-treated with Allethrins] results in decreased expression of ADCY2 protein (PMID 34896426)
- [cypermethrin co-treated with decamethrin co-treated with fenvalerate co-treated with cyhalothrin co-treated with Allethrins] results in decreased expression of ADD1 protein (PMID 34896426)
- [cypermethrin co-treated with decamethrin co-treated with fenvalerate co-treated with cyhalothrin co-treated with Allethrins] results in decreased expression of AEBP1 protein (PMID 34896426)
- [cypermethrin co-treated with decamethrin co-treated with fenvalerate co-treated with cyhalothrin co-treated with Allethrins] results in decreased expression of ALOX15 protein (PMID 34896426)
- [cypermethrin co-treated with decamethrin co-treated with fenvalerate co-treated with cyhalothrin co-treated with Allethrins] affects the expression of AMH mRNA (PMID 34896426)
- [fenvalerate co-treated with Allethrins co-treated with cypermethrin co-treated with decamethrin co-treated with cyhalothrin] results in decreased expression of AMH mRNA (PMID 36053783)
- [cypermethrin co-treated with decamethrin co-treated with fenvalerate co-treated with cyhalothrin co-treated with Allethrins] results in decreased expression of ANKH protein (PMID 34896426)
- [cypermethrin co-treated with decamethrin co-treated with fenvalerate co-treated with cyhalothrin co-treated with Allethrins] results in decreased expression of ANXA6 protein (PMID 34896426)
- [Allethrins co-treated with cyhalothrin co-treated with cypermethrin co-treated with decamethrin co-treated with fenvalerate] results in decreased expression of AR mRNA (PMID 33051911)
- [cypermethrin co-treated with decamethrin co-treated with fenvalerate co-treated with cyhalothrin co-treated with Allethrins] results in decreased expression of AR mRNA (PMID 34896426)
- [cypermethrin co-treated with decamethrin co-treated with fenvalerate co-treated with cyhalothrin co-treated with Allethrins] results in increased expression of AR mRNA (PMID 33396045)
- [cypermethrin co-treated with decamethrin co-treated with fenvalerate co-treated with cyhalothrin co-treated with Allethrins] results in decreased expression of ARMC5 protein (PMID 34896426)
- [cypermethrin co-treated with decamethrin co-treated with fenvalerate co-treated with cyhalothrin co-treated with Allethrins] affects the expression of ARPC1B protein (PMID 34896426)
- [cypermethrin co-treated with decamethrin co-treated with fenvalerate co-treated with cyhalothrin co-treated with Allethrins] results in decreased expression of ATN1 protein (PMID 34896426)
- [cypermethrin co-treated with decamethrin co-treated with fenvalerate co-treated with cyhalothrin co-treated with Allethrins] results in decreased expression of ATP2A1 protein (PMID 34896426)
- [cypermethrin co-treated with decamethrin co-treated with fenvalerate co-treated with cyhalothrin co-treated with Allethrins] results in decreased expression of AVIL protein (PMID 34896426)
- [cypermethrin co-treated with decamethrin co-treated with fenvalerate co-treated with cyhalothrin co-treated with Allethrins] results in decreased expression of BAX mRNA (PMID 34896426)
- [cypermethrin co-treated with decamethrin co-treated with fenvalerate co-treated with cyhalothrin co-treated with Allethrins] results in increased expression of BAX mRNA (PMID 33396045)
- [fenvalerate co-treated with Allethrins co-treated with cypermethrin co-treated with decamethrin co-treated with cyhalothrin] results in decreased expression of BAX mRNA (PMID 36053783)
- [cypermethrin co-treated with decamethrin co-treated with fenvalerate co-treated with cyhalothrin co-treated with Allethrins] results in decreased expression of BCAN protein (PMID 34896426)
- [cypermethrin co-treated with decamethrin co-treated with fenvalerate co-treated with cyhalothrin co-treated with Allethrins] results in increased expression of BCL2 mRNA (PMID 33396045, 34896426)
- [fenvalerate co-treated with Allethrins co-treated with cypermethrin co-treated with decamethrin co-treated with cyhalothrin] results in increased expression of BCL2 mRNA (PMID 36053783)
- [cypermethrin co-treated with decamethrin co-treated with fenvalerate co-treated with cyhalothrin co-treated with Allethrins] results in decreased expression of BRCA1 protein (PMID 34896426)
- [Allethrins co-treated with cyhalothrin co-treated with cypermethrin co-treated with decamethrin co-treated with fenvalerate] results in decreased expression of BRDT mRNA (PMID 33051911)
- [cypermethrin co-treated with decamethrin co-treated with fenvalerate co-treated with cyhalothrin co-treated with Allethrins] affects the expression of BRDT mRNA (PMID 34896426)
- [cypermethrin co-treated with decamethrin co-treated with fenvalerate co-treated with cyhalothrin co-treated with Allethrins] results in decreased expression of BRDT mRNA (PMID 33396045)
- [cypermethrin co-treated with decamethrin co-treated with fenvalerate co-treated with cyhalothrin co-treated with Allethrins] results in decreased expression of BRDT protein (PMID 34896426)
- [cypermethrin co-treated with decamethrin co-treated with fenvalerate co-treated with cyhalothrin co-treated with Allethrins] results in decreased expression of BRINP3 protein (PMID 34896426)
- Allethrins inhibits the reaction [CACNA1A protein results in increased transport of Calcium] (PMID 14634047)
- Allethrins inhibits the reaction [CACNA1C protein results in increased transport of Calcium] (PMID 14634047)
- [cypermethrin co-treated with decamethrin co-treated with fenvalerate co-treated with cyhalothrin co-treated with Allethrins] results in decreased expression of CACNA1C protein (PMID 34896426)
- Allethrins inhibits the reaction [CACNA1G protein results in increased transport of Calcium] (PMID 14634047)
- [cypermethrin co-treated with decamethrin co-treated with fenvalerate co-treated with cyhalothrin co-treated with Allethrins] results in decreased expression of CACNA1S protein (PMID 34896426)
- [cypermethrin co-treated with decamethrin co-treated with fenvalerate co-treated with cyhalothrin co-treated with Allethrins] results in decreased expression of CACNA2D1 protein (PMID 34896426)
- [cypermethrin co-treated with decamethrin co-treated with fenvalerate co-treated with cyhalothrin co-treated with Allethrins] affects the expression of CAMKK1 protein (PMID 34896426)
- [cypermethrin co-treated with decamethrin co-treated with fenvalerate co-treated with cyhalothrin co-treated with Allethrins] results in increased expression of CAMSAP1 protein (PMID 34896426)
- [cypermethrin co-treated with decamethrin co-treated with fenvalerate co-treated with cyhalothrin co-treated with Allethrins] results in decreased expression of CARMIL3 protein (PMID 34896426)
- [cypermethrin co-treated with decamethrin co-treated with fenvalerate co-treated with cyhalothrin co-treated with Allethrins] affects the expression of CASP3 mRNA (PMID 34896426)
- [cypermethrin co-treated with decamethrin co-treated with fenvalerate co-treated with cyhalothrin co-treated with Allethrins] affects the expression of CASP9 mRNA (PMID 34896426)
- [cypermethrin co-treated with decamethrin co-treated with fenvalerate co-treated with cyhalothrin co-treated with Allethrins] results in decreased expression of CASP9 mRNA (PMID 33396045)
- [fenvalerate co-treated with Allethrins co-treated with cypermethrin co-treated with decamethrin co-treated with cyhalothrin] results in increased expression of CASP9 mRNA (PMID 36053783)
- [cypermethrin co-treated with decamethrin co-treated with fenvalerate co-treated with cyhalothrin co-treated with Allethrins] affects the activity of CAT protein (PMID 33396045)
- [cypermethrin co-treated with decamethrin co-treated with fenvalerate co-treated with cyhalothrin co-treated with Allethrins] results in increased activity of CAT protein (PMID 35678313)
- [cypermethrin co-treated with decamethrin co-treated with fenvalerate co-treated with cyhalothrin co-treated with Allethrins] results in decreased expression of CC2D1A protein (PMID 34896426)
- [cypermethrin co-treated with decamethrin co-treated with fenvalerate co-treated with cyhalothrin co-treated with Allethrins] results in decreased expression of CCN1 protein (PMID 34896426)
- [Allethrins co-treated with cyhalothrin co-treated with cypermethrin co-treated with decamethrin co-treated with fenvalerate] results in decreased expression of CD9 mRNA (PMID 33051911)
- [cypermethrin co-treated with decamethrin co-treated with fenvalerate co-treated with cyhalothrin co-treated with Allethrins] affects the expression of CD9 mRNA (PMID 34896426)
- [cypermethrin co-treated with decamethrin co-treated with fenvalerate co-treated with cyhalothrin co-treated with Allethrins] results in increased expression of CD9 mRNA (PMID 33396045)
- [cypermethrin co-treated with decamethrin co-treated with fenvalerate co-treated with cyhalothrin co-treated with Allethrins] results in decreased expression of CDH22 protein (PMID 34896426)
- [cypermethrin co-treated with decamethrin co-treated with fenvalerate co-treated with cyhalothrin co-treated with Allethrins] results in decreased expression of CDK5RAP2 protein (PMID 34896426)
- [cypermethrin co-treated with decamethrin co-treated with fenvalerate co-treated with cyhalothrin co-treated with Allethrins] results in decreased expression of CFTR protein (PMID 34896426)
- [Allethrins co-treated with cyhalothrin co-treated with cypermethrin co-treated with decamethrin co-treated with fenvalerate] results in decreased expression of CIITA mRNA (PMID 33051911)
- [cypermethrin co-treated with decamethrin co-treated with fenvalerate co-treated with cyhalothrin co-treated with Allethrins] results in decreased expression of CIITA mRNA (PMID 34896426)
- [cypermethrin co-treated with decamethrin co-treated with fenvalerate co-treated with cyhalothrin co-treated with Allethrins] results in increased expression of CIITA mRNA (PMID 33396045)
- [fenvalerate co-treated with Allethrins co-treated with cypermethrin co-treated with decamethrin co-treated with cyhalothrin] results in decreased expression of CIITA mRNA (PMID 36053783)
- [Allethrins co-treated with cyhalothrin co-treated with cypermethrin co-treated with decamethrin co-treated with fenvalerate] results in decreased expression of CLU mRNA (PMID 33051911)
- [cypermethrin co-treated with decamethrin co-treated with fenvalerate co-treated with cyhalothrin co-treated with Allethrins] results in decreased expression of CNTN3 protein (PMID 34896426)
- [cypermethrin co-treated with decamethrin co-treated with fenvalerate co-treated with cyhalothrin co-treated with Allethrins] results in decreased expression of COL27A1 protein (PMID 34896426)
- [cypermethrin co-treated with decamethrin co-treated with fenvalerate co-treated with cyhalothrin co-treated with Allethrins] results in decreased expression of COLEC12 protein (PMID 34896426)
- [cypermethrin co-treated with decamethrin co-treated with fenvalerate co-treated with cyhalothrin co-treated with Allethrins] results in decreased expression of COPS2 protein (PMID 34896426)
- [Allethrins co-treated with cyhalothrin co-treated with cypermethrin co-treated with decamethrin co-treated with fenvalerate] results in decreased expression of CREB1 mRNA (PMID 33051911)
- [cypermethrin co-treated with decamethrin co-treated with fenvalerate co-treated with cyhalothrin co-treated with Allethrins] affects the expression of CREB1 mRNA (PMID 33396045, 34896426)
- [Allethrins co-treated with cyhalothrin co-treated with cypermethrin co-treated with decamethrin co-treated with fenvalerate] affects the expression of CREBBP mRNA (PMID 33051911)
- [cypermethrin co-treated with decamethrin co-treated with fenvalerate co-treated with cyhalothrin co-treated with Allethrins] results in decreased expression of CREBBP mRNA (PMID 33396045, 34896426)
- [cypermethrin co-treated with decamethrin co-treated with fenvalerate co-treated with cyhalothrin co-treated with Allethrins] affects the expression of CREM mRNA (PMID 34896426)
- [cypermethrin co-treated with decamethrin co-treated with fenvalerate co-treated with cyhalothrin co-treated with Allethrins] results in decreased expression of CREM mRNA (PMID 33396045)
- [fenvalerate co-treated with Allethrins co-treated with cypermethrin co-treated with decamethrin co-treated with cyhalothrin] results in decreased expression of CREM mRNA (PMID 36053783)
- [cypermethrin co-treated with decamethrin co-treated with fenvalerate co-treated with cyhalothrin co-treated with Allethrins] affects the expression of CYBB mRNA (PMID 33396045)
- [Allethrins co-treated with cyhalothrin co-treated with cypermethrin co-treated with decamethrin co-treated with fenvalerate] results in increased expression of CYP11A1 mRNA (PMID 33051911)
- [cypermethrin co-treated with decamethrin co-treated with fenvalerate co-treated with cyhalothrin co-treated with Allethrins] results in increased expression of CYP11A1 mRNA (PMID 33396045, 34896426)
- [fenvalerate co-treated with Allethrins co-treated with cypermethrin co-treated with decamethrin co-treated with cyhalothrin] results in increased expression of CYP11A1 mRNA (PMID 36053783)
- [Allethrins co-treated with cyhalothrin co-treated with cypermethrin co-treated with decamethrin co-treated with fenvalerate] affects the expression of CYP17A1 mRNA (PMID 33051911)
- [cypermethrin co-treated with decamethrin co-treated with fenvalerate co-treated with cyhalothrin co-treated with Allethrins] affects the expression of CYP17A1 mRNA (PMID 34896426)
- [cypermethrin co-treated with decamethrin co-treated with fenvalerate co-treated with cyhalothrin co-treated with Allethrins] results in decreased expression of CYP17A1 mRNA (PMID 33396045)
- [cypermethrin co-treated with decamethrin co-treated with fenvalerate co-treated with cyhalothrin co-treated with Allethrins] results in decreased expression of CYP17A1 protein (PMID 34896426)
- [fenvalerate co-treated with Allethrins co-treated with cypermethrin co-treated with decamethrin co-treated with cyhalothrin] results in increased expression of CYP17A1 mRNA (PMID 36053783)
- [Allethrins co-treated with cyhalothrin co-treated with cypermethrin co-treated with decamethrin co-treated with fenvalerate] affects the expression of CYP19A1 mRNA (PMID 33051911)
- [cypermethrin co-treated with decamethrin co-treated with fenvalerate co-treated with cyhalothrin co-treated with Allethrins] affects the expression of CYP19A1 mRNA (PMID 33396045)
- Allethrins results in increased expression of and results in increased activity of CYP2E1 protein (PMID 22080754)
- Allethrins results in increased expression of and results in increased activity of CYP3A2 protein (PMID 22080754)
- [cypermethrin co-treated with decamethrin co-treated with fenvalerate co-treated with cyhalothrin co-treated with Allethrins] results in decreased expression of CYP4F4 protein (PMID 34896426)
- [Allethrins co-treated with cyhalothrin co-treated with cypermethrin co-treated with decamethrin co-treated with fenvalerate] results in decreased expression of DAZAP1 mRNA (PMID 33051911)
- [cypermethrin co-treated with decamethrin co-treated with fenvalerate co-treated with cyhalothrin co-treated with Allethrins] affects the expression of DAZAP1 mRNA (PMID 34896426)
- [cypermethrin co-treated with decamethrin co-treated with fenvalerate co-treated with cyhalothrin co-treated with Allethrins] results in decreased expression of DAZAP1 mRNA (PMID 33396045)
- [cypermethrin co-treated with decamethrin co-treated with fenvalerate co-treated with cyhalothrin co-treated with Allethrins] results in decreased expression of DDR1 protein (PMID 34896426)
- [Allethrins co-treated with cyhalothrin co-treated with cypermethrin co-treated with decamethrin co-treated with fenvalerate] results in decreased expression of DDX25 mRNA (PMID 33051911)
- [cypermethrin co-treated with decamethrin co-treated with fenvalerate co-treated with cyhalothrin co-treated with Allethrins] affects the expression of DDX25 mRNA (PMID 34896426)
- [cypermethrin co-treated with decamethrin co-treated with fenvalerate co-treated with cyhalothrin co-treated with Allethrins] results in decreased expression of DDX25 mRNA (PMID 33396045)
- [Allethrins co-treated with cyhalothrin co-treated with cypermethrin co-treated with decamethrin co-treated with fenvalerate] results in decreased expression of DDX3Y mRNA (PMID 33051911)
- [cypermethrin co-treated with decamethrin co-treated with fenvalerate co-treated with cyhalothrin co-treated with Allethrins] results in decreased expression of DDX3Y mRNA (PMID 33396045, 34896426)
- [cypermethrin co-treated with decamethrin co-treated with fenvalerate co-treated with cyhalothrin co-treated with Allethrins] results in decreased expression of DDX46 protein (PMID 34896426)
- [cypermethrin co-treated with decamethrin co-treated with fenvalerate co-treated with cyhalothrin co-treated with Allethrins] results in decreased expression of DHX30 protein (PMID 34896426)
- [cypermethrin co-treated with decamethrin co-treated with fenvalerate co-treated with cyhalothrin co-treated with Allethrins] results in decreased expression of DLG2 protein (PMID 34896426)
- [cypermethrin co-treated with decamethrin co-treated with fenvalerate co-treated with cyhalothrin co-treated with Allethrins] results in decreased expression of DLST protein (PMID 34896426)
- [Allethrins co-treated with cyhalothrin co-treated with cypermethrin co-treated with decamethrin co-treated with fenvalerate] affects the expression of DNMT1 mRNA (PMID 33051911)
- [Allethrins co-treated with cyhalothrin co-treated with cypermethrin co-treated with decamethrin co-treated with fenvalerate] results in decreased expression of DNMT3A mRNA (PMID 33051911)
- [cypermethrin co-treated with decamethrin co-treated with fenvalerate co-treated with cyhalothrin co-treated with Allethrins] results in decreased expression of DNMT3A mRNA (PMID 33396045)
- [cypermethrin co-treated with decamethrin co-treated with fenvalerate co-treated with cyhalothrin co-treated with Allethrins] results in increased expression of DNMT3A mRNA (PMID 34896426)
- [fenvalerate co-treated with Allethrins co-treated with cypermethrin co-treated with decamethrin co-treated with cyhalothrin] results in increased expression of DNMT3A mRNA (PMID 36053783)
- [Allethrins co-treated with cyhalothrin co-treated with cypermethrin co-treated with decamethrin co-treated with fenvalerate] results in decreased expression of DNMT3B mRNA (PMID 33051911)
- [cypermethrin co-treated with decamethrin co-treated with fenvalerate co-treated with cyhalothrin co-treated with Allethrins] affects the expression of DNMT3B mRNA (PMID 34896426)
- [cypermethrin co-treated with decamethrin co-treated with fenvalerate co-treated with cyhalothrin co-treated with Allethrins] results in increased expression of DNMT3B mRNA (PMID 33396045)
- [fenvalerate co-treated with Allethrins co-treated with cypermethrin co-treated with decamethrin co-treated with cyhalothrin] results in decreased expression of DNMT3B mRNA (PMID 36053783)
- [cypermethrin co-treated with decamethrin co-treated with fenvalerate co-treated with cyhalothrin co-treated with Allethrins] results in decreased expression of DUOX2 protein (PMID 34896426)
- [cypermethrin co-treated with decamethrin co-treated with fenvalerate co-treated with cyhalothrin co-treated with Allethrins] results in decreased expression of ECEL1 protein (PMID 34896426)
- [cypermethrin co-treated with decamethrin co-treated with fenvalerate co-treated with cyhalothrin co-treated with Allethrins] results in decreased expression of ELAC2 protein (PMID 34896426)
- [Allethrins co-treated with cyhalothrin co-treated with cypermethrin co-treated with decamethrin co-treated with fenvalerate] affects the expression of EP300 mRNA (PMID 33051911)
- [cypermethrin co-treated with decamethrin co-treated with fenvalerate co-treated with cyhalothrin co-treated with Allethrins] results in decreased expression of EP300 mRNA (PMID 33396045, 34896426)
- [fenvalerate co-treated with Allethrins co-treated with cypermethrin co-treated with decamethrin co-treated with cyhalothrin] results in decreased expression of EP300 mRNA (PMID 36053783)
- [cypermethrin co-treated with decamethrin co-treated with fenvalerate co-treated with cyhalothrin co-treated with Allethrins] results in decreased expression of EPHA3 protein (PMID 34896426)
- [cypermethrin co-treated with decamethrin co-treated with fenvalerate co-treated with cyhalothrin co-treated with Allethrins] results in decreased expression of EPHA6 protein (PMID 34896426)
- [cypermethrin co-treated with decamethrin co-treated with fenvalerate co-treated with cyhalothrin co-treated with Allethrins] results in increased expression of ERBB3 protein (PMID 34896426)
- [cypermethrin co-treated with decamethrin co-treated with fenvalerate co-treated with cyhalothrin co-treated with Allethrins] results in decreased expression of ERC2 protein (PMID 34896426)
- [cypermethrin co-treated with decamethrin co-treated with fenvalerate co-treated with cyhalothrin co-treated with Allethrins] results in decreased expression of ERCC3 protein (PMID 34896426)
- [cypermethrin co-treated with decamethrin co-treated with fenvalerate co-treated with cyhalothrin co-treated with Allethrins] results in decreased expression of ESM1 protein (PMID 34896426)
- [cypermethrin co-treated with decamethrin co-treated with fenvalerate co-treated with cyhalothrin co-treated with Allethrins] results in decreased expression of EXOC3 protein (PMID 34896426)
- [Allethrins co-treated with cyhalothrin co-treated with cypermethrin co-treated with decamethrin co-treated with fenvalerate] results in increased expression of EZH2 mRNA (PMID 33051911)
- [cypermethrin co-treated with decamethrin co-treated with fenvalerate co-treated with cyhalothrin co-treated with Allethrins] affects the expression of EZH2 mRNA (PMID 33396045)
- [cypermethrin co-treated with decamethrin co-treated with fenvalerate co-treated with cyhalothrin co-treated with Allethrins] results in decreased expression of EZH2 mRNA (PMID 34896426)
- [fenvalerate co-treated with Allethrins co-treated with cypermethrin co-treated with decamethrin co-treated with cyhalothrin] results in increased expression of EZH2 mRNA (PMID 36053783)
- [cypermethrin co-treated with decamethrin co-treated with fenvalerate co-treated with cyhalothrin co-treated with Allethrins] results in decreased expression of FARP1 protein (PMID 34896426)
